Heterotrimeric G protein complex (GNAI1, GNB2, GNG8)
Homo sapiens, CORUM

Synonyms: GNAI1-GNB2-GNG8 complex; G protein alpha-beta-gamma trimer; G-protein alphai1-beta2-gamma8 complex
Functions: heterotrimeric G-protein complex; signal transduction; regulation of G protein-coupled receptor signaling pathway
Cell line: Sf9 cells
Purification: coimmunoprecipitation
Reference: PMID 25733868

Subunits (3):
- GNAI1 (G protein subunit alpha i1): Guanine nucleotide-binding protein G(i) subunit alpha-1
- GNB2 (G protein subunit beta 2): Guanine nucleotide-binding protein G(I)/G(S)/G(T) subunit beta-2
- GNG8 (G protein subunit gamma 8): Guanine nucleotide-binding protein G(I)/G(S)/G(O) subunit gamma-8
